cis,cis-2,4-Dihydroxy-5-methyl-6-oxo-2,4-hexadienoate (cpd19584) in ModelSEED biochemistry

formula C7H7O5, charge -1, mass 172.0; SMILES C/C(C=O)=C(O)/C=C(/O)C(=O)[O-]; InChIKey YKJSDORVRVLNNE-JYZMYEGWSA-M

Synonyms: 2,4-dihydroxy-5-methyl-6-oxohexa-2,4-dienoate; 2,4-dihydroxy-5-methyl-6-oxohexa-2,4-dienoic acid; DHMOHA

KEGG C18318; MetaCyc CPD-9137

Formed in:
- O2 + 2,4,5-Trihydroxytoluene => H+ + cis,cis-2,4-Dihydroxy-5-methyl-6-oxo-2,4-hexadienoate (rxn16099, EC 1.13.11.-)
Consumed in:
- H2O + cis,cis-2,4-Dihydroxy-5-methyl-6-oxo-2,4-hexadienoate => Pyruvate + H+ + (S)-Methylmalonate semialdehyde (rxn16100, EC 3.7.1.-)
- H2O + cis,cis-2,4-Dihydroxy-5-methyl-6-oxo-2,4-hexadienoate => Pyruvate + H+ + 3-Oxo-2-methylpropanoate (rxn25171)
- cis,cis-2,4-Dihydroxy-5-methyl-6-oxo-2,4-hexadienoate <=> 4-hydroxy-2-keto-5-methyl-6-oxo-3-hexenoate (rxn45040, EC 5.3.2.-)